Glycine biosynthesis in Acinetobacter baumannii (strain ATCC 17978 / DSM 105126 / CIP 53.77 / LMG 1025 / NCDC KC755 / 5377)

Class: Amino-acid biosynthesis

Sub-pathway: glycine from L-serine
Step 1 of 1: Serine hydroxymethyltransferase, gene glyA (A1S_2307), UniProt A3M736, EC 2.1.2.1
  (6R)-5,10-methylene-5,6,7,8-tetrahydrofolate + glycine + H2O = (6S)-5,6,7,8-tetrahydrofolate + L-serine [RHEA:15481]
  Cofactors: pyridoxal 5'-phosphate
  Location: Cytoplasm
  Function: Catalyzes the reversible interconversion of serine and glycine with tetrahydrofolate (THF) serving as the one-carbon carrier. This reaction serves as the major source of one-carbon groups required for the biosynthesis of purines, thymidylate, methionine, and other important biomolecules. Also exhibits THF-independent aldolase activity toward beta-hydroxyamino acids, producing glycine and aldehydes, via a retro-aldol mechanism.
  Evidence for the pathway: by sequence model
